Sustained AhR Activation leading to Rodent Liver Tumours (part 2 of 2)
Using this AOP for integrated approaches to testing and assessment (IATA)
The most straightforward use of this AOP within an integrated testing and assessment approach for hazard evaluation would be to determine the potential for a substance to activate the AHR in a sustained manner with long-term changes in gene transcription involving multiple cell types, which leads to increased liver cell proliferation. An IATA decision-tree approach, for illustrative purposes has been already presented by Patlewicz et al. (2015).
The initial steps in the IATA focus on evaluating molecular and cellular events related to AHR binding and transcriptional activation using rapid and cost effective in silico or in vitro assays. Compounds found to be inactive in such assays would not proceed forward into further testing.
At the present time, there is insufficient understanding to permit the use transcription profiling as a metric of sustained AHR activation to quantitatively predict development of rat liver foci and liver tumors. Therefore, the IATA proposes that substances found to be active in the AHR mechanistic assays be subjected to a decision framework for further evaluating the potential to act as rodent liver tumor promoter. For example, a subchronic study, utilizing an appropriate dosing regimen, may be able to rule-in or rule-out the substance's ability to trigger the critical histological components of hepatopathy (Hailey et al., 2005). Or a rodent liver initiation- promotion assay could be considered, though interpretation can be challenging (Tanaka et al., 1990; Yamamoto et al., 2013; NTP, 2014). Patlewicz et al. (2015) also illustrate how exposure information can be used in conjunction with the AOP to inform IATA decisions.
Using this AOP to inform test method development or refinement
An IATA consisting of a suite of in vitro and in vivo (e.g., sub- chronic) assays to predict hepatopathy, a complex histological response, may be needed to differentiate AHR ligands with and without liver tumor promotion potential. Theoretically, it may be plausible to consider using a combination of AHR-binding, AHR- transcriptional activation and rat liver initiation-promotion assays to develop a prediction model for sustained AHR activation- induced rat liver tumors. Therefore, within the OECD test guidelines program, it may be worthwhile to consider developing performance criteria that could be applied to judge the scientific quality and reliability of in vitro AHR-binding and transactivation assays, liver stem cell assays, as well as a validated test guideline for a rat liver tumor (hepatic foci) initiation-promotion assay.

References:
Abraham, K., Geusau, A., Tosun, Y., Helge, H., Bauer, S., Brockmoller, J., 2002. Severe 2,3,7,8-tetrachlorodibenzo-p-dioxin (TCDD) intoxication: insights into the measurement of hepatic cytochrome P450 1A2 induction. Clin. Pharmacol. Ther. 72, 163-174.
Andersen M.E., Preston R.J., Maier A., Willis A.M., Patterson J. 2014. Dose-response approaches for nuclear receptor-mediated modes of action for liver carcinogenicity: Results of a workshop, Crit. Rev. Toxicol. 44, 50-63.
Andrysík, Z., Prochazkova, J., Kabatkova, M., Umannova, L., Simeckova, P., Kohoutek, J., Kozubík, A., Machala, M., Vondracek, J., 2013. Aryl hydrocarbon receptor-mediated disruption of contact inhibition is associated with connexin43 downregulation and inhibition of gap junctional intercellular communication. Arch. Toxicol. 87, 491-503.
Ankley G.T., Bennett R.S., Erickson R.J., Hoff D.J., Hornung M.W., Johnson R.D., Mount D.R., Nichols J.W., Russom C.L., Schmieder P.K., Serrrano J.A., Tietge J.E., Villeneuve D.L. 2010. Adverse outcome pathways: a conceptual framework to support ecotoxicology research and risk assessment, Environ. Toxicol. Chem. 29, 730-741.
Bager, Y., Lindebro, M.C., Martel, P., Chaumontet, C., W€arngård, L., 1997. Altered function, localization and phosphorylation of gap junctions in rat liver epithelial, IAR 20, cells after treatment with PCBs or TCDD. Environ. Toxicol. Pharmacol. 3, 257- 266.
Banerjee, S., Kong, D., Wang, Z., Bao, B., Hillman, G.G., Sarkar, F.H., 2011. Attenuation of multi-targeted proliferation-linked signaling by 3,30 -diindolylmethane (DIM): from bench to clinic. Mutat. Res. 728, 47-66.
Becker, R.A., Patlewicz, G., Simon, T.W., Rowlands, J.C., Budinsky, R.A. 2015. The adverse outcome pathway for rodent liver tumor promotion by sustained activation of the aryl hydrocarbon receptor. Regul. Toxicol. Pharmacol. 73, 172-190.
Black, M.B., Budinsky, R.A., Dombkowski, A., Lecluyse, E.L., Ferguson, S.S., Thomas, R.S., Rowlands, J.C., 2012. Cross-species comparisons of transcriptomic alterations in human and rat primary hepatocytes exposed to 2,3,7,8- tetrachlorodibenzo-p-dioxin. Toxicol. Sci. 127, 199-215.
Boobis, A.R., Cohen, S.M., Dellarco, V., McGregor, D., Meek, M.E.B., Vickers, C., Willcocks, D., Farland, W., 2006. IPCS framework for analyzing the relevance of a cancer mode of action for humans. Crit. Rev. Toxicol. 36, 781-792.
Boobis, A.R., Daston, G.P., Preston, R.J., Olin, S.S., 2009. Application of key events analysis to chemical carcinogens and noncarcinogens. Crit. Rev. Food Sci. Nutr. 49, 690-707.
Boobis, A.R., Doe, J.E., Heinrich-Hirsch, B., Meek, M.E.B., Munn, S., Ruchirawat, M., Schlatter, J., Seed, J., Vickers, C., 2008. IPCS framework for analyzing the rele- vance of a noncancer mode of action for humans. Crit. Rev. Toxicol. 38, 87-96.
Boutros, P.C., Yao, C.Q., Watson, J.D., Wu, A.H., Moffat, I.D., Prokopec, S.D., Smith, A.B., Okey, A.B., Pohjanvirta, R., 2011. Hepatic transcriptomic responses to TCDD in dioxin-sensitive and dioxin-resistant rats during the onset of toxicity. Toxicol. Appl. Pharmacol. 251, 119-129.
Coenraads, P.J., Olie, K., Tang, N.J., 1999. Blood lipid concentrations of dioxins and dibenzofurans causing chloracne. Br. J. Dermatol. 141, 694-697.
Connor, K.T., Harris, M.A., Edwards, M.R., Budinsky, R.A., Clark, G.C., Chu, A.C., Finley, B.L., Rowlands, J.C., 2008. AH receptor agonist activity in human blood measured with a cell-based bioassay: evidence for naturally occurring AH re- ceptor ligands in vivo. J. Expo. Sci. Environ. Epidemiol. 18, 369-380.
Becker et al. 2015. Increasing Scientific Confidence in Adverse Outcome Pathways: Application of Tailored Bradford-Hill Considerations for Evaluating Weight of Evidence, Regul. Toxicol. Pharmacol. 72, 514-37.
Beebe L.E., Fornwald L.W., Diwan B.A., Anver M.R., Anderson L.M. 1995. Promotion of N-nitrosodiethylamine-initiated hepatocellular tumors and hepatoblastomas by 2,3,7,8-tetrachlorodibenzo-p-dioxin or Aroclor 1254 in C57BL/6, DBA/2, and B6D2F1 mice, Cancer. Res. 55, 4875-4880.
Beischlag, T.V., Luis Morales, J., Hollingshead, B.D., Perdew, G.H., 2008. The aryl hydrocarbon receptor complex and the control of gene expression. Crit. Rev. Eukaryot. Gene. Expr. 18, 207-250.
Black, M.B., Budinsky, R.A., Dombkowski, A., Lecluyse, E.L., Ferguson, S.S., Thomas, R.S., Rowlands, J.C., 2012. Cross-species comparisons of transcriptomic alterations in human and rat primary hepatocytes exposed to 2,3,7,8- tetrachlorodibenzo-p-dioxin. Toxicol. Sci. 127, 199-215.
Bock K.W., Kohle C. 2005. Ah receptor- and TCDD-mediated liver tumor promotion: clonal selection and expansion of cells evading growth arrest and apoptosis, Biochem. Pharmacol. 69, 1403-1408.
Buchmann A., Stinchcombe S., Korner W., Hagenmaier H., Bock K.W. 1994. Effects of 2,3,7,8-tetrachloro- and 1,2,3,4,6,7,8-heptachlorodibenzo-p-dioxin on the proliferation of preneoplastic liver cells in the rat, Carcinogenesis. 15, 1143-1150.
Budinsky, R.A., LeCluyse, E.L., Ferguson, S.S., Rowlands, J.C., Simon, T., 2010. Human and rat primary hepatocyte CYP1A1 and 1A2 induction with 2,3,7,8- tetrachlorodibenzo-p-dioxin, 2,3,7,8-tetrachlorodibenzofuran, and 2,3,4,7,8- pentachlorodibenzofuran. Toxicol. Sci. 118, 224-235.
Budinsky R.A., Schrenk D., Simon T., Van den Berg M., Reichard J.F., Silkworth J.B., Aylward L.L., Brix A., Gasiewicz T., Kaminski N., Perdew G., Starr T.B., Walker N.J., Rowlands J.C. 2014. Mode of action and dose-response framework analysis for receptor-mediated toxicity: The aryl hydrocarbon receptor as a case study, Crit. Rev. Toxicol. 44, 83-119.
Carlson, E.A., McCulloch, C., Koganti, A., Goodwin, S.B., Sutter, T.R., Silkworth, J.B., 2009. Divergent transcriptomic responses to aryl hydrocarbon receptor agonists between rat and human primary hepatocytes. Toxicol. Sci. 112, 257-272.
Carmichael N., Bausen M., Boobis A.R., Cohen S.M., Embry M., Fruijtier-Pölloth C., Greim H., Lewis R., Bette Meek M.E., Mellor H., Vickers C., Doe J. 2011. Using mode of action information to improve regulatory decision-making: an ECETOC/ILSI RF/HESI workshop overview, Crit. Rev. Toxicol. 41, 175-186.
Cohen, S. M., Ellwein, L. B., 1990. Cell proliferation in carcinogenesis. Science. 249, 1007-11.
Cohen, S.M., Klaunig, J., Meek, M.E., Hill, R.N., Pastoor, T., Lehman-McKeeman, L., Bucher, J., Longfellow, D.G., Seed, J., Dellarco, V., Fenner-Crisp, P., Patton, D., 2004. Evaluating the human relevance of chemically induced animal tumors. Toxicol. Sci. 78, 181-186.
Cohen, S.M., Meek, M.E., Klaunig, J.E., Patton, D.E., Fenner-Crisp, P.A., 2003. The human relevance of information on carcinogenic modes of action: overview. Crit. Rev. Toxicol. 33, 581-589.
Cohen, S. M., Arnold, L. L., 2011. Chemical carcinogenesis. Toxicol Sci. 120 Suppl 1, S76-92.
Connor, K.T., Aylward, L.L., 2006. Human response to dioxin: aryl hydrocarbon re- ceptor (AhR) molecular structure, function, and dose-response data for enzyme induction indicate an impaired human AhR. J. Toxicol. Environ. Health B Crit. Rev. 9, 147-171.
Connor, K.T., Harris, M.A., Edwards, M.R., Budinsky, R.A., Clark, G.C., Chu, A.C., Finley, B.L., Rowlands, J.C., 2008. AH receptor agonist activity in human blood measured with a cell-based bioassay: evidence for naturally occurring AH re- ceptor ligands in vivo. J. Expo. Sci. Environ. Epidemiol. 18, 369-380.
Cox, L.A., Popken, D., Marty, M.S., Rowlands, J.C., Patlewicz, G., Goyak, K.O., Becker, R.A., 2014. Developing scientific confidence in HTS-derived prediction models: lessons learned from an endocrine case study. Regul. Toxicol. Pharmacol. 69, 443-450.
Della Porta G., Dragani T.A., Sozzi G. 1987. Carcinogenic effects of infantile and long-term 2,3,7,8-tetrachlorodibenzo-p-dioxin treatment in the mouse, Tumori. 73, 99-107.
Dellarco V., Fenner-Crisp P.A. 2012. Mode of Action: Moving toward a More Relevant and Efficient Assessment Paradigm, J. Nutr. 142, 2192S-2198S.
Denison M.S., Nagy S.R. 2003. Activation of the aryl hydrocarbon receptor by structurally diverse exogenous and endogenous chemicals, Annu. Rev. Pharmacol. Toxicol. 43, 309-334.
Denison M.S., Soshilov A.A., He G., DeGroot D.E., Zhao B. 2011. Exactly the same but different: promiscuity and diversity in the molecular mechanisms of action of the aryl hydrocarbon (dioxin) receptor, Toxicol. Sci. 124, 1-22.
Dere, E., Lee, A.W., Burgoon, L.D., Zacharewski, T.R., 2011. Differences in TCDD- elicited gene expression profiles in human HepG2, mouse Hepa1c1c7 and rat H4IIE hepatoma cells. BMC Genomics 12, 193.
Dragan Y.P., Xu X.H., Goldsworthy T.L., Campbell H.A., Maronpot R.R., Pitot H.C. 1992. Characterization of the promotion of altered hepatic foci by 2,3,7,8-tetrachlorodibenzo-p-dioxin in the female rat, Carcinogenesis. 13, 1389-1395.
Dragan, Y.P., Schrenk, D., 2000. Animal studies addressing the carcinogenicity of TCDD (or related compounds) with an emphasis on tumour promotion. Food. Addit. Contam. 17, 289-302.
Fenner-Crisp P.A. 2012. Application of the International Life Sciences Institute Key Events Dose-Response Framework to food contaminants, J. Nutr. 142, 2199S-2206S.
Fielden, M.R., Adai, A., Dunn, R.T., Olaharski, A., Searfoss, G., Sina, J., Aubrecht, J., Boitier, E., Nioi, P., Auerbach, S., Jacobson-Kram, D., Raghavan, N., Yang, Y., Kincaid, A., Sherlock, J., Chen, S.-J., Car, B., Predictive Safety Testing Consortium, Carcinogenicity Working Group, 2011. Development and evaluation of a genomic signature for the prediction and mechanistic assessment of non- genotoxic hepatocarcinogens in the rat. Toxicol. Sci. 124, 54-74.
Flaveny, C.A., Murray, I.A., Perdew, G.H., 2010. Differential gene regulation by the human and mouse aryl hydrocarbon receptor. Toxicol. Sci. 114, 217-225.
Gasiewicz T.A., Henry E.C., Collins L.L. 2008. Expression and activity of aryl hydrocarbon receptors in development and cancer, Crit. Rev. Eukaryot. Gene. Expr. 18, 279-321.
Goodman D.G., Sauer R.M. 1992. Hepatotoxicity and carcinogenicity in female Sprague-Dawley rats treated with 2,3,7,8-tetrachlorodibenzo-p-dioxin (TCDD): a pathology working group reevaluation, Regul. Toxicol. Pharmacol. 15, 245-252.
Guzelian, P., Quattrochi, L., Karch, N., Aylward, L., Kaley, R., 2006. Does dioxin exert toxic effects in humans at or near current background body levels?: An evidence-based conclusion. Hum. Exp. Toxicol. 25, 99-105.
Hailey J.R., Walker N.J., Sells D.M., Brix A.E., Jokinen M.P., Nyska A. 2005. Classification of proliferative hepatocellular lesions in harlan sprague-dawley rats chronically exposed to dioxin-like compounds, Toxicol. Pathol. 33, 165-174.
Haarmann-Stemmann, T., Bothe, H., Kohli, A., Sydlik, U., Abel, J., Fritsche, E., 2007. Analysis of the transcriptional regulation and molecular function of the aryl hydrocarbon receptor repressor in human cell lines. Drug. Metab. Dispos. 35, 2262-2269.
Herrmann S., Seidelin M., Bisgaard H.C., Vang O. 2002. Indolo[3,2-b]carbazole inhibits gap junctional intercellular communication in rat primary hepatocytes and acts as a potential tumor promoter, Carcinogenesis. 23, 1861-1868.
Hill A.B. 1965. The Environment and Disease: Association or Causation? Proc. R. Soc. Med. 58, 295-300.
Hu Q., He G., Zhao J., Soshilov A., Denison M.S., Zhang A., Yin H., Fraccalvieri D., Bonati L., Xie Q., Zhao B. 2013. Ginsenosides are novel naturally-occurring aryl hydrocarbon receptor ligands, PLoS. One. 8, e66258.
Julien E., Boobis A.R., Olin S.S., Ilsi Research Foundation Threshold Working Group 2009. The Key Events Dose-Response Framework: a cross-disciplinary mode-of-action based approach to examining dose-response and thresholds, Crit. Rev. Food. Sci. Nutr. 49, 682-689.
Kim, S., Dere, E., Burgoon, L. D., Chang, C. C., Zacharewski, T. R., 2009. Comparative analysis of AhR-mediated TCDD-elicited gene expression in human liver adult stem cells. Toxicol Sci. 112, 229-44.
Knerr S., Schaefer J., Both S., Mally A., Dekant W., Schrenk D. 2006. 2,3,7,8-Tetrachlorodibenzo-p-dioxin induced cytochrome P450s alter the formation of reactive oxygen species in liver cells, Mol. Nutr. Food. Res. 50, 378-384.
Kociba R.J., Keyes D.G., Beyer J.E., Carreon R.M., Wade C.E., Dittenber D.A., Kalnins R.P., Frauson L.E., Park C.N., Barnard S.D., Hummel R.A., Humiston C.G. 1978. Results of a two-year chronic toxicity and oncogenicity study of 2,3,7,8-tetrachlorodibenzo-p-dioxin in rats, Toxicol.Appl.Pharmacol.. 46, 279-303.
Lambert, G.H., Needham, L.L., Turner, W., Lai, T.J., Patterson, D.G.J., Guo, Y.L., 2006. Induced CYP1A2 activity as a phenotypic biomarker in humans highly exposed to certain PCBs/PCDFs. Environ. Sci. Technol. 40, 6176-6180.
Maronpot R.R., Foley J.F., Takahashi K., Goldsworthy T., Clark G., Tritscher A., Portier C., Lucier G. 1993. Dose response for TCDD promotion of hepatocarcinogenesis in rats initiated with DEN: histologic, biochemical, and cell proliferation endpoints 8, Environ. Health. Perspect.. 101, 634-642.
Matthews, J., Gustafsson, J.A., 2006. Estrogen receptor and aryl hydrocarbon receptor signaling pathways. Nucl. Recept. Signal 4, e016.
Matthews, J., Wihlen, B., Thomsen, J., Gustafsson, J.A., 2005. Aryl hydrocarbon receptor-mediated transcription: ligand-dependent recruitment of estrogen receptor alpha to 2,3,7,8-tetrachlorodibenzo-p-dioxin-responsive promoters. Mol. Cell Biol. 25, 5317-5328.
Meek, M.E., 2008. Recent developments in frameworks to consider human rele- vance of hypothesized modes of action for tumours in animals. Environ. Mol. Mutagen 49, 110-116.
Meek, M.E., Bucher, J.R., Cohen, S.M., Dellarco, V., Hill, R.N., Lehman- McKeeman, L.D., Longfellow, D.G., Pastoor, T., Seed, J., Patton, D.E., 2003. A framework for human relevance analysis of information on carcinogenic modes of action. Crit. Rev. Toxicol. 33, 591-653.
Meek M.E., Bolger M., Bus J.S., Christopher J., Conolly R.B., Lewis R.J., Paolini G.M., Schoeny R., Haber L.T., Rosenstein A.B., Dourson M.L. 2013. A framework for fit-for-purpose dose response assessment, Regul. Toxicol. Pharmacol. 66, 234-240.
Meek M.E.B., Palermo C.M., Bachman A.N., North C.M., Jeffrey Lewis R. 2014a. Mode of action human relevance (species concordance) framework: Evolution of the Bradford Hill considerations and comparative analysis of weight of evidence, J. Appl. Toxicol. 34, 595-606.
Meek M.E., Boobis A., Cote I., Dellarco V., Fotakis G., Munn S., Seed J., Vickers C. 2014b. New developments in the evolution and application of the WHO/IPCS framework on mode of action/species concordance analysis, J. Appl. Toxicol. 34, 1-18.
Navarro, S.L., Chen, Y., Li, L., Li, S.S., Chang, J.-L., Schwarz, Y., King, I.B., Potter, J.D., Bigler, J., Lampe, J.W., 2011. UGT1A6 and UGT2B15 polymorphisms and acet- aminophen conjugation in response to a randomized, controlled diet of select fruits and vegetables. Drug. Metab. Dispos. 39, 1650-1657.
Navarro, S.L., Peterson, S., Chen, C., Makar, K.W., Schwarz, Y., King, I.B., Li, S.S., Li, L., Kestin, M., Lampe, J.W., 2009. Cruciferous vegetable feeding alters UGT1A1 activity: diet- and genotype-dependent changes in serum bilirubin in a controlled feeding trial. Cancer Prev. Res.. (Phila) 2, 345-352.
NTP 1980. Bioassay of a Mixture of 1,2,3,6,7,8-Hexachlorodibenzo-p-dioxin and 1,2,3,7,8,9-Hexachlorodibenzo-p-dioxin (Gavage) for Possible Carcinogenicity (CAS No. 57653-85-7,CAS No. 19408-74-3), Natl. Toxicol. Program. Tech. Rep. Ser. 198, 1-187.
NTP 1982a. Carcinogenesis Bioassay of 2,3,7,8-Tetrachlorodibenzo-p-dioxin (CAS No. 1746-01-6) in Osborne-Mendel Rats and B6C3F1 Mice (Gavage Study), Natl. Toxicol. Program.Tech.Rep.Ser.. 209, 1-195.
NTP 1982b. Carcinogenesis Bioassay of 2,3,7,8-Tetrachlorodibenzo-p-dioxin (CAS No. 1746-01-6) in Swiss-Webster Mice (Dermal Study), Natl. Toxicol. Program.Tech.Rep.Ser.. 201, 1-113.
NTP 2006a. NTP technical report on the toxicology and carcinogenesis studies of 2,3,7,8-tetrachlorodibenzo-p-dioxin (TCDD) (CAS No. 1746-01-6) in female Harlan Sprague-Dawley rats (Gavage Studies), Natl. Toxicol. Program.Tech.Rep.Ser.. 4-232.
NTP 2006b. NTP Toxicology and Carcinogenesis Studies of 2,3,4,7,8-Pentachlorodibenzofuran (PeCDF) (CAS No. 57117-31-4) in Female Harlan Sprague-Dawley Rats (Gavage Studies), Natl. Toxicol. Program.Tech.Rep.Ser.. 1-198.
NTP 2006c. NTP toxicology and carcinogenesis studies of 3,3',4,4',5-pentachlorobiphenyl (PCB 126) (CAS No. 57465-28-8) in female Harlan Sprague-Dawley rats (Gavage Studies), Natl. Toxicol. Program.Tech.Rep.Ser.. 4-246.
NTP 2006d. NTP technical report on the toxicology and carcinogenesis studies of 2,2',4,4',5,5'-hexachlorobiphenyl (PCB 153) (CAS No. 35065-27-1) in female Harlan Sprague-Dawley rats (Gavage studies), Natl. Toxicol. Program.Tech.Rep.Ser.. 4-168.
NTP 2006e. NTP Toxicology and Carcinogenesis Studies of a Binary Mixture of 3,3',4,4',5-Pentachlorobiphenyl (PCB 126) (CAS No. 57465-28-8) and 2,2',4,4',5,5'-Hexachlorobiphenyl (PCB 153) (CAS No. 35065-27-1) in Female Harlan Sprague-Dawley Rats (Gavage Studies), Natl. Toxicol. Program.Tech.Rep.Ser.. 1-258.
NTP 2006f. NTP Toxicology and Carcinogenesis Studies of a Mixture of 2,3,7,8-Tetrachlorodibenzo-p-Dioxin (TCDD) (CAS No. 1746-01-6), 2,3,4,7,8-Pentachlorodibenzofuran (PeCDF) (CAS No. 57117-31-4), and 3,3',4,4',5-Pentachlorobiphenyl (PCB 126) (CAS No. 57465-28-8) in Female Harlan Sprague-Dawley Rats (Gavage Studies), Natl. Toxicol. Program.Tech.Rep.Ser.. 1-180.
NTP 2010. Toxicology and carcinogenesis studies of 2,3',4,4',5-pentachlorobiphenyl (PCB 118) (CAS No. 31508-00-6) in female harlan Sprague-Dawley rats (gavage studies), Natl. Toxicol. Program. Tech. Rep. Ser. 1-174.
NTP, 2014. NTP toxicology studies of indole-3-carbinol (CAS No. 700-06-01) in F344/N rats and B6C3F1/N mice and toxicology and carcinogenesis studies of indole-3-carbinol in Harlan Sprague-Dawley rats and B6C3F1/N mice (Gavage studies). Natl. Toxicol. Program Tech. Rep. Ser. 1-258.
Nguyen L.P., Bradfield C.A. 2008. The search for endogenous activators of the aryl hydrocarbon receptor, Chem. Res. Toxicol. 21, 102-116.
Okey A.B. 2007. An Aryl Hydrocarbon Receptor Odyssey to the Shores of Toxicology: The Deichmann Lecture, International Congress of Toxicology-XI, Toxicol. Sci. 98, 5-38.
Organisation for Economic Cooperation and Development. 2013. Guidance Document on Developing and Assessing Adverse Outcome Pathways. ENV/JM/MONO(2013)6. Paris. At http://www.oecd.org/officialdocuments/publicdisplaydocumentpdf/?cote=env/jm/mono(2013)6&doclanguage=en
Organisation for Economic Cooperation and Development. 2014. Users' Handbook Supplement to the Guidance Document for Developing and Asessing AOPs. Supplement to ENV/JM/MONO(2013)6. Paris.
Organisation for Economic Cooperation and Development. 2015. Adverse Outcome Pathways, Molecular Screening and Toxicogenomics at http://www.oecd.org/chemicalsafety/testing/adverse-outcome-pathways-molecular-screening-and-toxicogenomics.htm. Accessed March 17, 2015.
Ovando, B.J., Ellison, C.A., Vezina, C.M., Olson, J.R., 2010. Toxicogenomic analysis of exposure to TCDD, PCB126 and PCB153: identification of genomic biomarkers of exposure to AhR ligands, BMC. Genomics 11, 583. http://dx.doi.org/10.1186/ 1471-2164-11-583, 1471-2164-11-583 [pii].
Patlewicz G., Simon T., Goyak K., Phillips R.D., Rowlands J.C., Seidel S., Becker R.A. 2013. Use and validation of HT/HC assays to support 21st century toxicity evaluations, Regul. Toxicol. Pharmacol. 65, 259-268.
Patlewicz, G., Simon, T. W., Rowlands, J. C., Budinsky, R. A., Becker, R. A., 2015. Proposing a scientific confidence framework to help support the application of adverse outcome pathways for regulatory purposes. Regul Toxicol Pharmacol. 71, 463-477.
Peterson, S., Schwarz, Y., Li, S.S., Li, L., King, I.B., Chen, C., Eaton, D.L., Potter, J.D., Lampe, J.W., 2009. CYP1A2, GSTM1, and GSTT1 polymorphisms and diet effects on CYP1A2 activity in a crossover feeding trial. Cancer Epidemiol. Biomarkers Prev. 18, 3118-3125.
Petkov P.I., Rowlands J.C., Budinsky R., Zhao B., Denison M.S., Mekenyan O. 2010. Mechanism-based common reactivity pattern (COREPA) modelling of aryl hydrocarbon receptor binding affinity, SAR. QSAR. Environ. Res. 21, 187-214.
Pintilie D.G., Shupe T.D., Oh S.-H., Salganik S.V., Darwiche H., Petersen B.E. 2010. Hepatic stellate cells' involvement in progenitor-mediated liver regeneration, Lab. Invest. 90, 1199-1208.
Poland, A., Glover, E., 1979. An estimate of the maximum in vivo covalent binding of 2,3,7,8-tetrachlorodibenzo-p-dioxin to rat liver protein, ribosomal RNA, and DNA. Cancer. Res. 39, 3341-3344.
Randerath, K., Putman, K.L., Randerath, E., Zacharewski, T., Harris, M., Safe, S., 1990. Effects of 2,3,7,8-tetrachlorodibenzo-p-dioxin on I-compounds in hepatic DNA of Sprague-Dawley rats: sex-specific effects and structure-activity relationships. Toxicol. Appl. Pharmacol. 103, 271-280.
Schrenk, D., Schmitz, H.J., Bohnenberger, S., Wagner, B., Worner, W., 2004. Tumor promoters as inhibitors of apoptosis in rat hepatocytes. Toxicol. Lett. 149, 43-50.
Schwarz, M., Buchmann, A., Stinchcombe, S., Kalkuhl, A., Bock, K., 2000. Ah receptor ligands and tumor promotion: survival of neoplastic cells. Toxicol. Lett. 112e113, 69-77.
Seed, J., Carney, E.W., Corley, R.A., Crofton, K.M., DeSesso, J.M., Foster, P.M., Kavlock, R., Kimmel, G., Klaunig, J., Meek, M.E., Preston, R.J., Slikker, W.J., Tabacova, S., Williams, G.M., Wiltse, J., Zoeller, R.T., Fenner-Crisp, P., Patton, D.E., 2005. Overview: using mode of action and life stage information to evaluate the human relevance of animal toxicity data. Crit. Rev. Toxicol. 35, 664-672.
Silkworth, J.B., Koganti, A., Illouz, K., Possolo, A., Zhao, M., Hamilton, S.B., 2005. Comparison of TCDD and PCB CYP1A induction sensitivities in fresh hepato- cytes from human donors, sprague-dawley rats, and rhesus monkeys and HepG2 cells. Toxicol. Sci. 87, 508-519.
Simon T.W., Simons S.S., Preston R.J., Boobis A.R., Cohen S.M., Doerrer N.G., Fenner-Crisp P.A., McMullin T.S., McQueen C.A., Rowlands J.C., RISK21 Dose-Response Subteam 2014. The use of mode of action information in risk assessment: Quantitative key events/dose-response framework for modeling the dose-response for key events, Crit. Rev. Toxicol. 44 Suppl 3, 17- 43.
Sobus, J. R., Tan, Y.-M., Pleil, J. D., Sheldon, L. S., 2011. A biomonitoring framework to support exposure and risk assessments. Sci Total Environ. 409, 4875-84.
Sonich-Mullin, C., Fielder, R., Wiltse, J., Baetcke, K., Dempsey, J., Fenner-Crisp, P., Grant, D., Hartley, M., Knaap, A., Kroese, D., Mangelsdorf, I., Meek, E., Rice, J.M., Younes, M., International Programme on Chemical Safety, 2001. IPCS conceptual framework for evaluating a mode of action for chemical carcinogenesis. Regul. Toxicol. Pharmacol. 34, 146-152.
Stinchcombe S., Buchmann A., Bock K.W., Schwarz M. 1995. Inhibition of apoptosis during 2,3,7,8-tetrachlorodibenzo-p-dioxin-mediated tumour promotion in rat liver, Carcinogenesis. 16, 1271-1275.
Sutter, C.H., Bodreddigari, S., Sutter, T.R., Carlson, E.A., Silkworth, J.B., 2010. Analysis of the CYP1A1 mRNA dose response in human keratinocytes indicates that relative potencies of dioxins, furans, and PCBs are species and congener specific. Toxicol. Sci. 118, 704-715.
Tanaka M., Itoh T., Tanimizu N., Miyajima A. 2011. Liver stem/progenitor cells: their characteristics and regulatory mechanisms, J. Biochem. 149, 231-239.
Tang, N.J., Liu, J., Coenraads, P.J., Dong, L., Zhao, L.J., Ma, S.W., Chen, X., Zhang, C.M., Ma, X.M., Wei, W.G., Zhang, P., Bai, Z.P., 2008. Expression of AhR, CYP1A1, GSTA1, c-fos and TGF-alpha in skin lesions from dioxin-exposed humans with chlor- acne. Toxicol. Lett. 177, 182-187.
Teeguarden J.G., Dragan Y.P., Singh J., Vaughan J., Xu Y.H., Goldsworthy T., Pitot H.C. 1999. Quantitative analysis of dose- and time-dependent promotion of four phenotypes of altered hepatic foci by 2,3,7,8-tetrachlorodibenzo-p-dioxin in female Sprague-Dawley rats, Toxicol. Sci. 51, 211-223.
Tomasetti C., Vogelstein B. 2015. Cancer etiology. Variation in cancer risk among tissues can be explained by the number of stem cell divisions, Science. 347, 78-81.
Turteltaub, K.W., Felton, J.S., Gledhill, B.L., Vogel, J.S., Southon, J.R., Caffee, M.W., Finkel, R.C., Nelson, D.E., Proctor, I.D., Davis, J.C., 1990. Accelerator mass spectrometry in biomedical dosimetry: relationship between low-level exposure and covalent binding of heterocyclic amine carcinogens to DNA. Proc. Natl. Acad. Sci. U. S. A. 87, 5288-5292.
United States Environmental Protection Agency (USEPA). 2005. Guidelines for Carcinogen Risk Assessment.
Uno, S., Endo, K., Ishida, Y., Tateno, C., Makishima, M., Yoshizato, K., Nebert, D.W., 2009. CYP1A1 and CYP1A2 expression: comparing ‘humanized’ mouse lines and wild-type mice; comparing human and mouse hepatoma-derived cell lines. Toxicol. Appl. Pharmacol. 237, 119-126.
Van den Berg M., Birnbaum L.S., Denison M., De V.M., Farland W., Feeley M., Fiedler H., Hakansson H., Hanberg A., Haws L., Rose M., Safe S., Schrenk D., Tohyama C., Tritscher A., Tuomisto J., Tysklind M., Walker N., Peterson R.E. 2006. The 2005 World Health Organization reevaluation of human and Mammalian toxic equivalency factors for dioxins and dioxin-like compounds, Toxicol.Sci.. 93, 223-241.
Villeneuve, D. L., Crump, D., Garcia-Reyero, N., Hecker, M., Hutchinson, T. H., LaLone, C. A., Landesmann, B., Lettieri, T., Munn, S., Nepelska, M., Ottinger, M. A., Vergauwen, L., Whelan, M., 2014a. Adverse outcome pathway (AOP) development I: strategies and principles. Toxicol Sci. 142, 312-20.
Villeneuve, D. L., Crump, D., Garcia-Reyero, N., Hecker, M., Hutchinson, T. H., LaLone, C. A., Landesmann, B., Lettieri, T., Munn, S., Nepelska, M., Ottinger, M. A., Vergauwen, L., Whelan, M., 2014b. Adverse outcome pathway development II: best practices. Toxicol Sci. 142, 321-30.
Wang X., Foster M., Al-Dhalimy M., Lagasse E., Finegold M., Grompe M. 2003. The origin and liver repopulating capacity of murine oval cells, Proc. Natl. Acad. Sci. U. S. A. 100 Suppl 1, 11881-11888.
Wang Y.-J., Chang H., Kuo Y.-C., Wang C.-K., Siao S.-H., Chang L.W., Lin P. 2011. Synergism between 2,3,7,8-tetrachlorodibenzo-p-dioxin and 4-(methylnitrosamino)-1-(3-pyridyl)-1-butanone on lung tumor incidence in mice, J. Hazard. Mater. 186, 869-875.
Wassom, J.S., Huff, J.E., Loprieno, N., 1977. A review of the genetic toxicology of chlorinated dibenzo-p-dioxins. Mutat. Res. 47, 141-160.
Weiss, C., Faust, D., Schreck, I., Ruff, A., Farwerck, T., Melenberg, A., Schneider, S., Oesch-Bartlomowicz, B., Zatloukalova, J., Vondracek, J., Oesch, F., Dietrich, C., 2008. TCDD deregulates contact inhibition in rat liver oval cells via Ah receptor, JunD and cyclin A. Oncogene 27, 2198-2207.
Westerink, W.M., Stevenson, J.C., Schoonen, W.G., 2008. Pharmacologic profiling of human and rat cytochrome P450 1A1 and 1A2 induction and competition. Arch. Toxicol. 82, 909-921.
Whysner, J., Williams, G.M., 1996. 2,3,7,8-Tetrachlorodibenzo-p-dioxin mechanistic data and risk assessment: gene regulation, cytotoxicity, enhanced cell proliferation, and tumor promotion. Pharmacol. Ther. 71, 193-223, Wincent, E., Amini, N., Luecke, S., Glatt, H., Bergman, J., Crescenzi, C., Rannug, A., Rannug, U., 2009. The suggested physiologic aryl hydrocarbon receptor acti- vator and cytochrome P4501 substrate 6-formylindolo[3,2-b]carbazole is pre- sent in humans. J. Biol. Chem. 284, 2690-2696.
Wolfle D., Becker E., Schmutte C. 1993. Growth stimulation of primary rat hepatocytes by 2,3,7,8-tetrachlorodibenzo-p-dioxin, Cell. Biol. Toxicol. 9, 15-31.
Xu, L., Li, A. P., Kaminski, D. L., Ruh, M. F., 2000. 2,3,7,8 Tetrachlorodibenzo-p-dioxin induction of cytochrome P4501A in cultured rat and human hepatocytes 1. Chem Biol Interact. 124, 173-189
Yamamoto, R., Shimamoto, K., Ishii, Y., Kimura, M., Fujii, Y., Morita, R., Suzuki, K., Shibutani, M., Mitsumori, K., 2013. Involvement of PTEN/Akt signaling and oxidative stress on indole-3-carbinol (I3C)-induced hepatocarcinogenesis in rats. Exp. Toxicol. Pathol. 65, 845-852.
Yao, C.Q., Prokopec, S.D., Watson, J.D., Pang, R., P'ng, C., Chong, L.C., Harding, N.J., Pohjanvirta, R., Okey, A.B., Boutros, P.C., 2012. Inter-strain heterogeneity in rat hepatic transcriptomic responses to 2,3,7,8-tetrachlorodibenzo-p-dioxin (TCDD). Toxicol. Appl. Pharmacol. 260, 135-145.
Zhao, Y.-Y., Tao, F.-M., Zeng, E.Y., 2008. Theoretical study of the quantitative structure-activity relationships for the toxicity of dibenzo-p-dioxins. Chemosphere 73, 86-91.